Reaction: N-formyl-L-aspartate + H2O = L-aspartate + formate
Mass and charge balanced.
Compounds:
- N-formyl-L-aspartate (MNXM1102432; chebi:16923), C5H5NO5, charge -2, SMILES O=CN[C@@H](CC(=O)[O-])C(=O)[O-]
- H2O (WATER; mnx:WATER), H2O, charge 0, SMILES [H]O[H]
- L-aspartate (MNXM1364497; chebi:29991), C4H6NO4, charge -1, SMILES [NH3+][C@@H](CC(=O)[O-])C(=O)[O-]
- formate (MNXM39; chebi:15740), CHO2, charge -1, SMILES [H]C(=O)[O-]

The same reaction in each source database:
- KEGG: N-Formyl-L-aspartate + H2O <=> Formate + L-Aspartate
- MetaCyc: H2O + N-formyl-L-aspartate = L-aspartate + formate
- Rhea: N-formyl-L-aspartate + H2O = L-aspartate + formate
- ModelSEED: H2O + N-Formyl-L-aspartate = L-Aspartate + Formate

Names: N-formyl-L-aspartate amidohydrolase; N-Formyl-L-aspartate amidohydrolase; R00526; formylaspartate deformylase; formylaspartic formylase (formylase I, formylase II); rxn582_m; rxn582_p; rxn582_x; aspartoacylase
EC numbers: 3.5.1.15 (aspartoacylase); 3.5.1.8 (formylaspartate deformylase)
Source identifiers: KEGG R00526, MetaCyc FORMYLASPARTATE-DEFORMYLASE-RXN, Rhea 22040, ModelSEED rxn00376, ModelSEED rxn32730, ModelSEED rxn32731, ModelSEED rxn32757
MetaNetX MNXR106562
